(Z)-2-Methylpropanal oxime <=> Isobutyronitrile + H2O
KEGG reaction R11641

Equation:
(Z)-2-Methylpropanal oxime <=> Isobutyronitrile + H2O

Compounds:
H2O (C00001, H2O)
Isobutyronitrile (C02420, C4H7N)
(Z)-2-Methylpropanal oxime (C20315, C4H9NO)

Substrate-product pairs:
Isobutyronitrile / (Z)-2-Methylpropanal oxime (RC03480)

Pathways:
Cyanoamino acid metabolism (map00460)
Metabolic pathways (map01100)
Biosynthesis of secondary metabolites (map01110)

Enzymes:
(E)-2-methylbutanal oxime monooxygenase (EC 1.14.14.41)

Orthologs:
(E)-2-methylbutanal oxime monooxygenase (CYP71E7, K16265)

Comment:
the second step of three-step reaction (see R11598, R10034+R11641+R11642)

Cross-references:
RHEA: 51963
